Chorismate biosynthesis in Histoplasma mississippiense (Darling's disease fungus)

Class: Metabolic intermediate biosynthesis

Sub-pathway: chorismate from D-erythrose 4-phosphate and phosphoenolpyruvate
Step 2 of 7: Pentafunctional AROM polypeptide, gene HCAG_06699, UniProt A6R8Q8, EC 4.2.3.4, 2.5.1.19, 2.7.1.71, 4.2.1.10, 1.1.1.25
  7-phospho-2-dehydro-3-deoxy-D-arabino-heptonate = 3-dehydroquinate + phosphate [RHEA:21968]
  3-dehydroquinate = 3-dehydroshikimate + H2O [RHEA:21096]
  shikimate + NADP(+) = 3-dehydroshikimate + NADPH + H(+) [RHEA:17737]
  shikimate + ATP = 3-phosphoshikimate + ADP + H(+) [RHEA:13121]
  3-phosphoshikimate + phosphoenolpyruvate = 5-O-(1-carboxyvinyl)-3-phosphoshikimate + phosphate [RHEA:21256]
  Cofactors: Zn(2+)
  Location: Cytoplasm
  Evidence for the pathway: by sequence model
Step 3 of 7: Pentafunctional AROM polypeptide, gene HCAG_06699, UniProt A6R8Q8, EC 4.2.3.4, 2.5.1.19, 2.7.1.71, 4.2.1.10, 1.1.1.25
  7-phospho-2-dehydro-3-deoxy-D-arabino-heptonate = 3-dehydroquinate + phosphate [RHEA:21968]
  3-dehydroquinate = 3-dehydroshikimate + H2O [RHEA:21096]
  shikimate + NADP(+) = 3-dehydroshikimate + NADPH + H(+) [RHEA:17737]
  shikimate + ATP = 3-phosphoshikimate + ADP + H(+) [RHEA:13121]
  3-phosphoshikimate + phosphoenolpyruvate = 5-O-(1-carboxyvinyl)-3-phosphoshikimate + phosphate [RHEA:21256]
  Cofactors: Zn(2+)
  Location: Cytoplasm
  Evidence for the pathway: by sequence model
Step 4 of 7: Pentafunctional AROM polypeptide, gene HCAG_06699, UniProt A6R8Q8, EC 4.2.3.4, 2.5.1.19, 2.7.1.71, 4.2.1.10, 1.1.1.25
  7-phospho-2-dehydro-3-deoxy-D-arabino-heptonate = 3-dehydroquinate + phosphate [RHEA:21968]
  3-dehydroquinate = 3-dehydroshikimate + H2O [RHEA:21096]
  shikimate + NADP(+) = 3-dehydroshikimate + NADPH + H(+) [RHEA:17737]
  shikimate + ATP = 3-phosphoshikimate + ADP + H(+) [RHEA:13121]
  3-phosphoshikimate + phosphoenolpyruvate = 5-O-(1-carboxyvinyl)-3-phosphoshikimate + phosphate [RHEA:21256]
  Cofactors: Zn(2+)
  Location: Cytoplasm
  Function: The AROM polypeptide catalyzes 5 consecutive enzymatic reactions in prechorismate polyaromatic amino acid biosynthesis.
  Evidence for the pathway: by sequence model
Step 5 of 7: Pentafunctional AROM polypeptide, gene HCAG_06699, UniProt A6R8Q8, EC 4.2.3.4, 2.5.1.19, 2.7.1.71, 4.2.1.10, 1.1.1.25
  7-phospho-2-dehydro-3-deoxy-D-arabino-heptonate = 3-dehydroquinate + phosphate [RHEA:21968]
  3-dehydroquinate = 3-dehydroshikimate + H2O [RHEA:21096]
  shikimate + NADP(+) = 3-dehydroshikimate + NADPH + H(+) [RHEA:17737]
  shikimate + ATP = 3-phosphoshikimate + ADP + H(+) [RHEA:13121]
  3-phosphoshikimate + phosphoenolpyruvate = 5-O-(1-carboxyvinyl)-3-phosphoshikimate + phosphate [RHEA:21256]
  Cofactors: Zn(2+)
  Location: Cytoplasm
  Function: The AROM polypeptide catalyzes 5 consecutive enzymatic reactions in prechorismate polyaromatic amino acid biosynthesis.
  Evidence for the pathway: by sequence model
Step 6 of 7: Pentafunctional AROM polypeptide, gene HCAG_06699, UniProt A6R8Q8, EC 4.2.3.4, 2.5.1.19, 2.7.1.71, 4.2.1.10, 1.1.1.25
  7-phospho-2-dehydro-3-deoxy-D-arabino-heptonate = 3-dehydroquinate + phosphate [RHEA:21968]
  3-dehydroquinate = 3-dehydroshikimate + H2O [RHEA:21096]
  shikimate + NADP(+) = 3-dehydroshikimate + NADPH + H(+) [RHEA:17737]
  shikimate + ATP = 3-phosphoshikimate + ADP + H(+) [RHEA:13121]
  3-phosphoshikimate + phosphoenolpyruvate = 5-O-(1-carboxyvinyl)-3-phosphoshikimate + phosphate [RHEA:21256]
  Cofactors: Zn(2+)
  Location: Cytoplasm
  Evidence for the pathway: by sequence model
